Organism: Homo sapiens
Source: HGNC, mainclass

Members (391):
1. ABCB1, ABCG2, ACE, ACKR1, ADAM10, ADAM17, ADAM8, ADGRE2, ADGRE5, ALCAM, ALK, ANPEP, ART1, ART4, ATP1B3, B3GAT1, BCAM, BMPR1A, BMPR1B, BSG, BST1, BST2, BTLA, BTN3A1, C5AR1, CCR1, CCR2, CCR3, CCR4, CCR5, CCR6, CCR7, CCR8, CCR9, CD101, CD109, CD14, CD151, CD160, CD163, CD164, CD177, CD180, CD19, CD1A, CD1B, CD1C, CD1D, CD1E, CD2
2. CD200, CD207, CD209, CD22, CD226, CD24, CD244, CD247, CD248, CD27, CD274, CD276, CD28, CD300A, CD300C, CD300E, CD302, CD320, CD33, CD34, CD36, CD37, CD38, CD3D, CD3E, CD3G, CD4, CD40, CD40LG, CD44, CD46, CD47, CD48, CD5, CD52, CD53, CD55, CD58, CD59, CD6, CD63, CD68, CD69, CD7, CD70, CD72, CD74, CD79A, CD79B, CD80
3. CD81, CD82, CD83, CD84, CD86, CD8A, CD8B, CD9, CD93, CD96, CD99, CDCP1, CDH1, CDH2, CDH5, CEACAM1, CEACAM3, CEACAM5, CEACAM6, CEACAM8, CLEC10A, CLEC12A, CLEC4A, CLEC4C, CLEC4D, CLEC4M, CLEC7A, CLEC9A, CR1, CR2, CRTAM, CSF1R, CSF2RA, CSF2RB, CSF3R, CTLA4, CXCR1, CXCR2, CXCR3, CXCR4, CXCR5, CXCR6, DDR1, DPP4, ENG, ENPEP, ENPP3, ENTPD1, EPCAM, ERBB2
4. EVI2B, F11R, F3, FAS, FASLG, FCAMR, FCAR, FCER2, FCGR1A, FCGR2A, FCGR2B, FCGR2C, FCGR3A, FCGR3B, FCRL1, FCRL2, FCRL3, FCRL4, FCRL5, FGFR1, FGFR2, FGFR3, FGFR4, FLT3, FUT3, FUT4, FZD10, FZD4, FZD9, GGT1, GP1BA, GP1BB, GP5, GP9, GYPA, GYPB, GYPC, HAVCR1, HMMR, ICAM1, ICAM2, ICAM3, ICAM4, ICOS, ICOSLG, IFITM1, IFNGR1, IGF1R, IGF2R, IGLL1
5. IGSF8, IL10RA, IL10RB, IL12RB1, IL13RA1, IL13RA2, IL15RA, IL17RA, IL18R1, IL18RAP, IL1R1, IL1R2, IL21R, IL2RA, IL2RB, IL2RG, IL3RA, IL4R, IL5RA, IL6R, IL6ST, IL7R, IL9R, INSR, ITGA1, ITGA2, ITGA2B, ITGA3, ITGA4, ITGA5, ITGA6, ITGAD, ITGAE, ITGAL, ITGAM, ITGAV, ITGAX, ITGB1, ITGB2, ITGB3, ITGB4, JAG1, JAM2, KDR, KEL, KIR2DL1, KIR2DL2, KIR2DL3, KIR2DL4, KIR2DL5A
6. KIR2DS1, KIR2DS2, KIR2DS4, KIR2DS5, KIR3DL1, KIR3DL2, KIR3DL3, KIT, KLRB1, KLRC1, KLRC2, KLRD1, KLRK1, L1CAM, LAG3, LAIR1, LAIR2, LAMP1, LAMP2, LAMP3, LEPR, LIFR, LILRA1, LILRA2, LILRA3, LILRA4, LILRA5, LILRA6, LILRB1, LILRB2, LILRB3, LILRB4, LILRB5, LRP1, LY75, LY9, MCAM, MELTF, MME, MPL, MRC1, MRC2, MS4A1, MSR1, MST1R, MUC1, NCAM1, NCR1, NCR2, NCR3
7. NECTIN1, NECTIN2, NECTIN3, NGFR, NRP1, NT5E, PDCD1, PDCD1LG2, PDGFRA, PDGFRB, PECAM1, PI16, PLAUR, PLXNC1, PRNP, PROCR, PROM1, PSG1, PTGDR2, PTGFRN, PTPRC, PTPRJ, PVR, RHAG, RHCE, RHD, S1PR1, SDC1, SDC2, SELE, SELL, SELP, SELPLG, SEMA4D, SEMA7A, SIGLEC1, SIGLEC5, SIGLEC6, SIGLEC7, SIGLEC9, SIRPA, SIRPB1, SIRPG, SLAMF1, SLAMF6, SLAMF7, SLAMF8, SLC44A1, SLC4A1, SLC7A5
8. SPN, TEK, TFRC, THBD, THY1, TLR1, TLR10, TLR2, TLR3, TLR4, TLR6, TLR8, TLR9, TNFRSF10A, TNFRSF10B, TNFRSF10C, TNFRSF10D, TNFRSF11A, TNFRSF12A, TNFRSF13B, TNFRSF13C, TNFRSF14, TNFRSF17, TNFRSF18, TNFRSF1A, TNFRSF1B, TNFRSF21, TNFRSF4, TNFRSF8, TNFRSF9, TNFSF10, TNFSF11, TNFSF13, TNFSF13B, TNFSF14, TNFSF4, TNFSF8, TREM1, TSPAN7, VCAM1, VPREB1

Category: CD molecules